Plcb2 (MGI:MGI:107465)
GO-CAM causal activity model. Organism: Mus musculus.

Annotated activities:
- Plcb2 acts causally upstream of or within sensory perception of bitter taste [mutant phenotype: PMID 15759003]
Other statements:
- Plcb2 (located in cytoplasm (part of brush cell of tracheobronchial tree)) [direct assay: PMID 21606356]
- Plcb2 (located in cytoplasm) [direct assay: PMID 23010799]